MNXR202876: reaction in the MetaNetX namespace

Reaction: Sr(2+) [side 1] = Sr(2+) [side 2]
Mass and charge balanced. Transport between compartments.
Compounds:
- Sr(2+) (MNXM82680; chebi:35104), Sr, charge 2, SMILES [Sr+2]

The same reaction in each source database:
- Rhea 78679: Sr(2+)(in) = Sr(2+)(out)
